Pathway figure: Widespread Natural Occurrence of Hydroxyurea in Animals
Paper: Widespread Natural Occurrence of Hydroxyurea in Animals. David I. Fraser, et al. PLoS One. 2015;10(11):e0142890. PMC4658187, F4

Caption: . Diagram of the proposed pathway for the synthesis of hydroxyurea in animal tissues based on [].
